fyna (ZFIN:ZDB-GENE-030903-5)
GO-CAM causal activity model. Organism: Danio rerio.

Annotated activities:
- fyna acts causally upstream of or within gastrulation with mouth forming second [PMID 16112104]
- fyna acts causally upstream of or within myelination [PMID 23806617]
- fyna acts causally upstream of or within convergent extension involved in gastrulation [PMID 15815683]
- fyna acts causally upstream of or within regulation of protein kinase activity [PMID 18550893]
- fyna acts causally upstream of or within adherens junction maintenance [PMID 26860872]
- fyna acts causally upstream of or within regulation of cytosolic calcium ion concentration [PMID 16112104]
- fyna acts causally upstream of or within protein autophosphorylation [PMID 16112104]
- fyna has protein kinase activity [PMID 16112104]
Other statements:
- fyna (located in cytosol) [PMID 10993948]
- fyna (located in nucleus) [PMID 10993948]